One subsystem of OptFlux repository model iCM925, a genome-scale metabolic model of an organism that the file does not name: 3 reactions and 6 genes.

- dttp + g1p + h -> dtdpglu + ppi in the cytoplasm. Glucose-1-phosphate thymidylyltransferase (EC 2.7.7.24), encoded by Cbei_2602 or Cbei_4756.
- dtdp4d6dg -> dtdp4d6dm in the cytoplasm. DTDP-4-dehydrorhamnose 3,5-epimerase (EC 5.1.3.13), encoded by Cbei_2601 or Cbei_4755.
- dtdp4d6dm + h + nadph -> dtdprmn + nadp in the cytoplasm. DTDP-4-dehydrorhamnose reductase (EC 1.1.1.133), encoded by Cbei_2579 or Cbei_4752.

Subsystem: Polyketide sugar unit biosynthesis /// Streptomycin biosynthesis